Pathway figure: miRNA-mediated regulation of BCSCs via targeting the Wnt/Beta-catenin signaling pathway
Paper: MicroRNA regulation of cancer stem cells in the pathogenesis of breast cancer. Tong Niu, et al. Cancer Cell Int. 2021;21:31. PMC7792222, Fig. 2
Text mining of the figure suggests these Homo sapiens genes: MIR600, DKK1, AXIN1, APC, CTNNB1, TCF4, CCND1, LRP5, LRP6

Caption: miRNA-mediated regulation of BCSCs via targeting the Wnt/β-catenin signaling pathway. a “Wnt off”. In the absence of Wnt ligands, the destruction complex (Axin-1, GSK-3β, APC, CX1α) is formed. β-catenin is phosphorylated by the destruction complex, thereby targeting it to be degraded by the β-TrCP-mediated ubiquitin proteasome system. b “Wnt on”. Wnt ligands bind to the Frizzled/Lrp 5/6 receptors, thus leading to Dvl phosphorylation. Phosphorylated Dvl recruits Axin to the membrane, which destroys the destruction complex and prevents the phosphorylation of β-catenin. Thus, β-catenin accumulates in the cytoplasm and finally moves into the nucleus, where it interacts with TCF4/LEF and/or co-activators and promotes the transcription of Wnt target genes. The immediate targets of several miRNAs are marked
